Organism: Homo sapiens
Source: UniProt keyword, keyword

Members (55):
AAK1, ADCY8, AMN, AP1G1, AP1S1, AP1S2, AP1S3, AP2A1, AP2A2, AP2B1, AP2M1, AP2S1, APP, ARRB1, ARRB2, ATAT1, CCDC32, CEMIP, CLTA, CLTB, CLTC, CLTCL1, CTTN, CUBN, DAB2, DGKD, DNM1, DNM1L, DNM2, EPN1, EPS15, EPS15L1, FCHO1, FCHO2, FCHSD2, FNBP1, INPP5F, ITSN1, LDLR, LRP1, LRP10, LRP12, LRP2, LRP3, MYO6, OCRL, PICALM, RAB35, REPS1, SGIP1
SH3BP4, SNAP91, SPHK1, TNK2, VLDLR

Category: Coated pit